Pathway: polypeptide chain elongation
Organism: Burkholderia lata (strain ATCC 17760 / DSM 23089 / LMG 22485 / NCIMB 9086 / R18194 / 383)

Class: Protein biosynthesis

Member: Elongation factor P, gene efp (Bcep18194_A4253), UniProt Q39I66
  Location: Cytoplasm
  Function: Involved in peptide bond synthesis. Stimulates efficient translation and peptide-bond synthesis on native or reconstituted 70S ribosomes in vitro. Probably functions indirectly by altering the affinity of the ribosome for aminoacyl-tRNA, thus increasing their reactivity as acceptors for peptidyl transferase.
  Evidence for the pathway: by sequence model
